Characterised fungal biosynthetic genes: UCS1025A (FunBGCs)

Organism: Acremonium sp. KY4917

Genes, in cluster order
- ucsC (QBC88147.1; 492 aa, +): alpha/beta hydrolase UcsC